Regulation of mitotic cell cycle

Organism: Homo sapiens
Source: Reactome R-HSA-453276

Regulation of mitotic cell cycle currently covers APC/C-mediated degradation of cell cycle proteins.

Parent pathway: Cell Cycle, Mitotic
Contains the pathways:
- APC/C-mediated degradation of cell cycle proteins

Participating genes (sub-pathways included) (75): ADRM1, ANAPC1, ANAPC10, ANAPC11, ANAPC15, ANAPC16, ANAPC2, ANAPC4, ANAPC5, ANAPC7, AURKA, AURKB, BTRC, BUB1B, BUB3, CCNA1, CCNA2, CCNB1, CDC14A, CDC16, CDC20, CDC23, CDC26, CDC27, CDK1, CDK2, CUL1, FBXO5, FZR1, MAD2L1, NEK2, PLK1, PSMA1, PSMA2, PSMA3, PSMA4, PSMA5, PSMA6, PSMA7, PSMB1, PSMB2, PSMB3, PSMB4, PSMB5, PSMB6, PSMB7, PSMC1, PSMC2, PSMC3, PSMC4, PSMC5, PSMC6, PSMD1, PSMD11, PSMD12, PSMD13, PSMD14, PSMD2, PSMD3, PSMD6, PSMD7, PSMD8, PTTG1, RB1, RPS27A, SEM1, SKP1, SKP2, UBA52, UBB, UBC, UBE2C, UBE2D1, UBE2E1, UBE2S